EC 3.1.3.25: inositol-phosphate phosphatase (BRENDA) (part 1 of 4)
Reaction: myo-inositol phosphate + H2O = myo-inositol + phosphate
Class: Hydrolases > Acting on ester bonds > Phosphoric-monoester hydrolases
Synonyms: More, inositol monophosphatase, inositol monophosphate phosphatase, inositol phosphatase, inositol-1-phosphatase, inositol 1-phosphate phosphatase, inositol phosphohydrolase, L-myo-inositol-1-phosphate phosphatase, myo-inositol 1 (or 4) -monophosphatase, myo-inositol 1-phosphatase, I-1-Pase, IMP, IMPase, Lithium-sensitive myo-inositol monophosphatase A1, Myo-inositol monophosphatase A2, inositol-1(or 4)-monophosphatase, myo-inositol-1(or 4)-phosphate phosphohydrolase, IMPase/FBPase, inositol monophosphatase/fructose-1,6-bisphosphatase, SuhB, myo-inositol-phosphatase, myo-inositol monophosphate phosphatase, IMPP, myo-inositol monophosphatase, ImpA, myo-inositol-1-phosphate phosphohydrolase, IMPA2, sll1383, L-myo-inositol 1-phosphate phosphatase, myo-inositol 1 (or 4) monophosphatase, IMPA1, myo-inositol monophosphatase 2, MJ0109, AF2372, myo-inositol-1-phosphatase, myo-inositol-1-phosphatase/aryl-phosphatase, TM1415, TTX-7, Imp1, IMP-1 protein, myo-inositol monophosphatase 1, myo-inositol monophosphatase-1, SAS2203, IMPase 1, All2917, IMPase I, IMPase A, 11419457, INPP5f, Sac2, Impl1, inositol monophsphatase
KEGG pathways: Aminobenzoate degradation; Biosynthesis of secondary metabolites; Fructose and mannose metabolism; Glycerolipid metabolism; Glycolysis / Gluconeogenesis; Inositol phosphate metabolism; Microbial metabolism in diverse environments; Purine metabolism; Pyrimidine metabolism; Starch and sucrose metabolism; Streptomycin biosynthesis
MetaCyc pathways: 1,3-propanediol biosynthesis (engineered); 3-phosphoinositide degradation; D-myo-inositol (1,4,5)-trisphosphate degradation; D-sorbitol biosynthesis I; UTP and CTP dephosphorylation I; erythritol biosynthesis II; fructose 2,6-bisphosphate biosynthesis; gluconeogenesis III; glucose and glucose-1-phosphate degradation; guanosine nucleotides degradation I; guanosine nucleotides degradation II; guanosine nucleotides degradation III; mannitol biosynthesis; mannitol cycle; myo-inositol biosynthesis; phytate degradation I; phytate degradation II; tunicamycin biosynthesis
BRENDA pathways: degradation of aromatic, nitrogen containing compounds; myo-inositol biosynthesis; purine metabolism; pyrimidine metabolism

Naccarato, W.F.; Ray, R.E.; Wells, W.W. Biosynthesis of myo-inositol in rat mammary gland. Isolation and properties of the enzymes (1974), Arch. Biochem. Biophys., 164, 194-201.
Organisms: Rattus norvegicus
Substrates and products: L-glycerol 1-phosphate + H2O -> glycerol + phosphate; L-myo-inositol 1-phosphate + H2O -> L-myo-inositol + phosphate
Metals and ions: Co2+; K+; Mg2+; Mn2+ (stimulates); Mn2+ (gave 17% of the acitivity provided with Mg2+); Na+; NH4+ (stimulatory)
Activators (+): NH4+ (stimulatory)
Inhibitors (-): KF; Li+
KM: 0.8 mM for L-myo-Inositol 1-phosphate
Source tissue: mammary gland
Subunits: tetramer (4 * 52000, gel filtration after heating)
Molecular weight: 52000 Da (4 * 52000, gel filtration after heating); 210000 Da (gel filtration)
pH optimum: 8
Purification: partial

Eisenberg jr., F.; Parthasarathy, R. Measurement of biosynthesis of myo-inositol from glucose 6-phosphate (1987), Methods Enzymol., 141, 127-143.
Organisms: Rattus norvegicus
Natural substrates and products: myo-inositol 1-phosphate + H2O -> myo-inositol + phosphate (de novo biosynthesis of inositol precursor of inositol phospholipids)
Substrates and products: avian and plant enzyme attack myo-inositol 2-phosphate, mammalian enzyme not
Metals and ions: Mg2+ (dependent on)
Inhibitors (-): Li+
Source tissue: testis
Molecular weight: 58000 Da (gel filtration)
pH optimum: 7-8
Storage: -20°C, stable indefinitely
Purification: 16fold

Attwood, P.V.; Ducep, J.B.; Chanal, M.C. Purification and properties of myo-inositol-1-phosphatase from bovine brain (1988), Biochem. J., 253, 387-394.
Organisms: Bos taurus
Substrates and products: 2'-AMP + H2O -> adenosine + phosphate; 4-nitrophenyl phosphate + H2O -> 4-nitrophenol + phosphate; glycerol 2-phosphate + H2O -> glycerol + phosphate; L-glycerol 1-phosphate + H2O -> glycerol + phosphate; propan-1-ol 2-phosphate + H2O -> 1-propanol + phosphate
Metals and ions: Mg2+
Inhibitors (-): Li+
KM: 0.13 mM for D-inositol 1-phosphate; 0.38 mM for Glycerol 2-phosphate; 0.58 mM for 2'-AMP; 0.87 mM for L-glycerol 1-phosphate; 5 mM for 4-nitrophenyl phosphate; 15 mM for Propan-1-ol 2-phosphate
Specific activity: 5 µmol/min/mg
Source tissue: brain
Subunits: dimer (2 * 31000, SDS-PAGE)
Molecular weight: 31000 Da (2 * 31000, SDS-PAGE); 59000 Da (gel filtration)
Temperature optimum: 37 °C
Purification: 2000fold

Shute, J.K.; Baker, R.; Billington, D.C.; Gani, D. Mechanism of the myo-inositol phosphatase reaction (1988), J. Chem. Soc. Chem. Commun., 1988, 626-628.
Organisms: Bos taurus
Metals and ions: Mg2+
Inhibitors (-): Ca2+; Li+; phosphate
Source tissue: brain

Shute, J.K.; Baker, R.; Billington, D.C.; Gani, D. Mechanism of the myo-inositol phosphatase reaction (1988), J. Chem. Soc. Chem. Commun., 1988, 422-423.
Organisms: Bos taurus
Metals and ions: Mg2+
Inhibitors (-): Ca2+; Li+; phosphate
Source tissue: brain

Ragan, C.I.; Watling, K.J.; Gee, N.S.; Aspley, S.; Jackson, R.G.; Reid, G.G.; Baker, R.; Billington, D.C.; Barnaby, R.J.; Leeson, P.D. The dephosphorylation of inositol 1,4-bisphosphate to inositol in liver and brain involves two distinct Li+-sensitive enzymes and proceeds via inositol 4-phosphate (1988), Biochem. J., 249, 143-148.
Organisms: Bos taurus, Rattus norvegicus
Localisation: cytoplasm [Rattus norvegicus, Bos taurus]
Source tissue: brain [Rattus norvegicus, Bos taurus]; liver [Rattus norvegicus]

Carey, F.; Creba, J.A.; French, P.J.; Short, A.D.; Walters, M.; Wayne, J. Partial purification and characterization of rat brain myo-inositol-1-phosphatase (1988), Biochem. Soc. Trans., 15, 429-430.
Organisms: Rattus norvegicus
Natural substrates and products: myo-inositol 1-phosphate + H2O -> myo-inositol + phosphate (de novo biosynthesis of inositol precursor of inositol phospholipids)
Substrates and products: 2'-AMP + H2O -> adenosine + phosphate; 2'-GMP + H2O -> guanosine + phosphate; DL-myo-inositol 1-phosphate + H2O -> DL-myo-inositol + phosphate; not: inositol 2-phosphate, inositol 1,4-bisphosphate, inositol 1,4,5-triphosphate
Metals and ions: Mg2+ (dependent on)
Inhibitors (-): Ca2+ (Ca2+/EGTA buffer, not: 0.0001-0.01 mM); Li+
KM: 0.082 mM for DL-myo-inositol 1-phosphate; 0.083 mM for 2'-AMP; 0.09 mM for 2'-GMP
Source tissue: brain
Molecular weight: 55000 Da (gel filtration)
Purification: 100 fold, partial

Takimoto, K.; Okada, M.; Matsuda, Y.; Nakagawa, H. Purification and properties of myo-inositol-1-phosphatase from rat brain (1985), J. Biochem., 98, 363-370.
Organisms: Rattus norvegicus
Natural substrates and products: myo-inositol 1-phosphate + H2O -> myo-inositol + phosphate
Substrates and products: 2'-AMP + H2O -> adenosine + phosphate; 2'-GMP + H2O -> guanosine + phosphate; DL-myo-inositol 1-phosphate + H2O -> DL-myo-inositol + phosphate; glycerol 2-phosphate + H2O -> glycerol + phosphate; L-glycerol 1-phosphate + H2O -> glycerol + phosphate
Metals and ions: Co2+ (40% stimulation); Co2+ (less effective than Mg2+, cannot substitute for Mg2+); Fe2+ (less effective than Mg2+, cannot substitute for Mg2+); Mg2+ (stimulates); Mn2+ (stimulates slightly); Zn2+ (40% stimulation)
Inhibitors (-): Ca2+ (strong competitive against Mg2+); Cu2+; Li+ (inhibits 50% of activity at 1 mM, uncompetitive inhibitor); Mn2+ (strong competitive against Mg2+); NaF (inhibits by 60% and 100% at 1 mM and 5 mM respectively)
KM: 0.12 mM for DL-myo-inositol 1-phosphate; 0.19 mM for 2'-AMP; 0.77 mM for Glycerol 2-phosphate
Specific activity: 0.85 µmol/min/mg
Localisation: cytoplasm
Source tissue: brain
Subunits: dimer (2 * 29000, SDS-PAGE)
Molecular weight: 29000 Da (2 * 29000, SDS-PAGE); 55000 Da (gel filtration)
pH optimum: 7.4 (for L-myo-inositol-1-phosphate); 8 (for 2-AMP, beta-glycerophosphate)
Temperature optimum: 37 °C
Purification: 6000 and 2563fold

Gumber, S.C.; Loewus, M.W.; Loewus, F.A. Further studies on myo-inositol-1-phosphatase from the pollen of Lilium longiflorum Thunb. (1984), Plant Physiol., 76, 40-44.
Organisms: Lilium longiflorum
Substrates and products: 1-L-chiro-inositol 3-phosphate -> 1-L-chiro-inositol + phosphate; D-glucitol-6-phosphate + H2O -> D-glucitol + phosphate (hydrolyzed very slowly); D-mannitol-6-phosphate + H2O -> D-mannitol + phosphate (hydrolyzed very slowly); not: inorganic phosphate, myo-inositol pentaphosphate
Inhibitors (-): (NH4)2SO4 (30% inhibition at 10 mM); 2-mercaptoethanol; dithiothreitol; F-; HgCl2 (95% inhibition at 1 mM); iodoacetate (30% inhibition at 10 mM); molybdate; N-ethylmaleimide (substrate and Mg2+ protect); Na2MoO4 (30% inhibition at 10 mM); NaF (45% inhibition at 1 mM); p-hydroxymercuribenzoate; SO42- (hydrolyzed very slowly); sulfhydryl reagents
KM: 0.044 mM for 1-L-chiro-inositol 3-phosphate; 0.82 mM for D-mannitol-6-phosphate; 2 mM for D-glucitol-6-phosphate
Source tissue: pollen
Subunits: dimer (2 * 29000, SDS-PAGE)
Molecular weight: 29000 Da (2 * 29000, SDS-PAGE)
Temperature optimum: 37 °C
pH stability: 3 (stable at low pH values, inactivated below pH 3)
Thermal stability: 23 °C (stable overnight, enzyme from Sepharose step)
Storage: 4°C, 2-mercaptoethanol or DTT, complete loss of activity after 4 days, no loss of activity then stored in 50 mM Tris-acetate, pH 8 for 1 month

Loewus, M.W.; Loewus, F.A. Myo-inositol-1-phosphatase from the pollen of Lilium longiflorum Thunb. (1982), Plant Physiol., 70, 765-770.
Organisms: Lilium longiflorum
Natural substrates and products: myo-inositol 1-phosphate + H2O -> myo-inositol + phosphate
Substrates and products: 2'-AMP + H2O -> adenosine + phosphate; 3'-AMP + H2O -> adenosine + phosphate; D-glucose-6-phosphate + H2O -> D-glucose + phosphate; glycerol 2-phosphate + H2O -> glycerol + phosphate; inositol 2-phosphate + H2O -> ?; L-glycerol 1-phosphate + H2O -> glycerol + phosphate; L-myo-inositol 1-phosphate + H2O -> L-myo-inositol + phosphate
Metals and ions: Co2+ (less effective than Mg2+, cannot substitute for Mg2+); Fe2+ (less effective than Mg2+, cannot substitute for Mg2+); Mg2+ (dependent on); Zn2+ (less effective than Mg2+)
Inhibitors (-): 3-phosphoglycerate (weak competetive inhibitor); Li+ (substantial inhibition at 250 mM)
KM: 0.061 mM for Glycerol 2-phosphate; 0.078 mM for D-inositol 1-phosphate; 0.082 mM for L-myo-Inositol 1-phosphate; 0.372 mM for 3'-AMP; 0.382 mM for L-glycerol 1-phosphate; 0.562 mM for L-glycerol 1-phosphate; 0.733 mM for inositol 2-phosphate; 1.58 mM for 2'-AMP; 1.71 mM for D-Glucose-6-phosphate
Source tissue: pollen
Molecular weight: 54000 Da (gel filtration)
pH optimum: 8.5
Temperature optimum: 37 °C

Roth, S.C.; Harkness, D.R.; Isaacks, R.E. Studies on avian erythrocyte metabolism: purification and properties of myo-inositol 1-phosphatase from chick erythrocytes (1981), Arch. Biochem. Biophys., 210, 465-473.
Organisms: Gallus gallus
Substrates and products: 2'-AMP + H2O -> adenosine + phosphate; 2'-CMP + H2O -> cytidine + phosphate; 2'-GMP + H2O -> guanosine + phosphate; 2'-UMP + H2O -> uridine + phosphate; 2,3-diphosphoglycerate + H2O -> ?; 2-phosphoglycerate + H2O -> ?; 2-phosphoglycolate + H2O -> ?; 3'-AMP + H2O -> adenosine + phosphate; 3'-CMP + H2O -> cytidine + phosphate; 3'-GMP + H2O -> guanosine + phosphate; 3'-UMP + H2O -> uridine + phosphate; 3-phosphoglycerate + H2O -> ?; 5'-CMP + H2O -> cytidine + phosphate; 5'-dAMP + H2O -> adenosine + phosphate; 5'-GMP + H2O -> guanosine + phosphate; 5'-UMP + H2O -> uridine + phosphate; D-glucose 6-phosphate + H2O -> ?; DL-myo-inositol 1-phosphate + H2O -> DL-myo-inositol + phosphate; glycerol 2-phosphate + H2O -> glycerol + phosphate; inosine 5'-phosphate + H2O -> ?; inositol 2-phosphate + H2O -> ?; L-glycerol 1-phosphate + H2O -> glycerol + phosphate; small activity: 5-ribonucleotides; purine nucleotides + H2O -> ?; pyrimidine ribonucleotides + H2O -> ?
Metals and ions: Co2+; Fe2+; Mg2+ (dependent on); Mn2+ (stimulates); absolute requirement for divalent cations, Mg2+ greatest activity; Zn2+
Inhibitors (-): Ca2+; EDTA; HgCl2; myo-inositol 1,3,4,5,6 pentakis(dihydrogen phosphate); myo-Inositol tetrakis(dihydrogen phosphate); NaF (90% inhibition by 10 mM); p-hydroxymercuribenzoate
KM: 0.086 mM for DL-myo-inositol 1-phosphate; 0.286 mM for inositol 2-phosphate
Source tissue: erythrocyte
Molecular weight: 60000 Da (gel filtration)
pH optimum: 7
pH range: 5.5-9; 6.5-7.2
Thermal stability: 60 °C (no loss of activity after 3 h, dialyzed hemolysates); 70 °C (no loss of activity after 30 min)
Storage: at 4°C stable for 1 week, after that time 30% loss of activity per week

Hallcher, L.M.; Sherman, W.R. The effects of lithium ion and other agents on the activity of myo-inositol-1-phosphatase from bovine brain (1980), J. Biol. Chem., 255, 10896-10901.
Organisms: Bos taurus
Substrates and products: 2'-AMP + H2O -> adenosine + phosphate; L-chiro-inositol-3-phosphate + H2O -> ?; triphosphoinositide; myo-inositol 3-phosphate + H2O -> myo-inositol + phosphate
Metals and ions: Ca2+ (3% activation at 3.5 mM); Co2+ (3% activation at 3.5 mM); Cu2+ (3% activation at 3.5 mM); Fe2+ (3% activation at 3.5 mM); K+; Mg2+ (completely dependent on); Mn2+ (3% activation at 3.5 mM); Na+; NH4+ (stimulatory); Zn2+ (activation at 3.5 mM)
Activators (+): NH4+ (stimulatory)
Inhibitors (-): Ca2+; F- (50% inhibitory at 1 mM); Li+; Mn2+; SO42- (40% inhibitory at 17 mM)
KM: 0.1 mM for L-myo-Inositol 1-phosphate
Source tissue: brain
Molecular weight: 58000 Da (gel filtration)
pH optimum: 7.5-8
Purification: partial

Eisenberg, F.Jr. D-myoinositol 1-phosphate as product of cyclization of glucose 6-phosphate and substrate for a specific phosphatase in rat testis (1967), J. Biol. Chem., 242, 1375-1382.
Organisms: Rattus norvegicus
Substrates and products: 2'-AMP + H2O -> adenosine + phosphate; glycerol 2-phosphate + H2O -> glycerol + phosphate; L-glycerol 1-phosphate + H2O -> glycerol + phosphate
Metals and ions: Co2+; Cu2+ (slight activation); Fe2+ (slight activation); Mg2+; Mn2+ (stimulates); Zn2+
Source tissue: brain; heart; kidney; liver; lung; seminiferous tubule; spleen; testis
pH optimum: 7-8
pH range: 5.5-9
Thermal stability: 70 °C (indefinitely stable at); 80 °C (largely destroyed in 1 h); 100 °C (rapidly destroyed at)

Charalampous, F.; Chen, I.W. Inositol 1-phosphate synthetase and inositol 1-phosphatase from yeast (1966), Methods Enzymol., 9, 698-704.
Organisms: Cyberlindnera jadinii
Substrates and products: 4-nitrophenyl phosphate + H2O -> 4-nitrophenol + phosphate; 6-phosphogluconate + H2O -> ?; D-glucose 6-phosphate + H2O -> ?; DL-myo-inositol 1-phosphate + H2O -> DL-myo-inositol + phosphate; fructose 1-phosphate + H2O -> ?; fructose 6-phosphate + H2O -> ?; glucose 1-phosphate + H2O -> ?; glycerol 2-phosphate + H2O -> glycerol + phosphate
Metals and ions: Co2+; Mg2+ (dependent on); Mn2+; Zn2+
Inhibitors (-): 2-deoxyglucose-6-phosphate; 6-phosphogluconate (slight); AgNO3; CoCl2; Cu2+ (CuSO4); heavy metal ions; HgCl2; KF; KH2PO4; Li+; Phenylmercuric nitrate; ribose-5-phosphate; sulfhydryl reagents; Zn2+ (ZnCl2)
KM: 1.67 mM for DL-myo-inositol 1-phosphate
pH optimum: 7.7
Temperature optimum: 29 °C
Thermal stability: 60 °C (11% and 25% loss of activity after 8 and 15 min)
Storage: -20°C, in the presence of 0.1 mM GSH, for 4 days

Creba, J.A.; Carey, F.; McCulloch, A. Metabolism of inositol 1-phosphate in HL60 cells (1988), Biochem. Soc. Trans., 16, 557-558.
Organisms: Homo sapiens
Substrates and products: DL-myo-inositol 1-phosphate + H2O -> DL-myo-inositol + phosphate
Metals and ions: Mg2+ (dependent on)
Inhibitors (-): Be2+; F-; Li+
KM: 0.12 mM for DL-myo-inositol 1-phosphate
Source tissue: HL-60 cell
pH optimum: 7.25

Huckle, W.R.; Conn, P.M. Use of lithium ion in measurement of stimulated pituitary inositol phospholipid turnover (1987), Methods Enzymol., 141, 149-155.
Organisms: Rattus norvegicus
Source tissue: hypophysis

Downes , C.P.; Stone, M.A. Lithium-induced reduction in intracellular inositol supply in cholinergically stimulated parotid gland (1986), Biochem. J., 234, 199-204.
Organisms: Rattus norvegicus
Inhibitors (-): Carbachol (in combination with Li)
Source tissue: pancreatic acinar cell; parotid gland

Huang, E.M.; Detwiler, T.C. The effects of lithium on platelet phosphoinositide metabolism (1986), Biochem. J., 236, 895-901.
Organisms: Homo sapiens
Inhibitors (-): Li+
Source tissue: platelet

Conolly, T.M.; Wilson, D.B.; Bross, T.E.; Majerus, P.W. Isolation and characterization of the inositol cyclic phosphate products of phosphoinositide cleavage by phospholipase C (1986), J. Biol. Chem., 261, 122-126.
Organisms: Homo sapiens, Rattus norvegicus
Source tissue: kidney [Rattus norvegicus]; platelet [Homo sapiens]

vom Dahl, S.; Graf, P.; Sies, H. Hepatic inositol release upon hormonal stimulation of perfused rat liver (1988), Biochem. J., 251, 843-848.
Organisms: Rattus norvegicus

Eisenberg, F.Jr.; Parthasarathy, R. Myo-inositol 1-phosphate (1984), Methods Enzymol., 6, 371-375.
Organisms: Rattus norvegicus
Substrates and products: glycerol 2-phosphate + H2O -> glycerol + phosphate; L-chiro-inositol-3-phosphate + H2O -> ?; L-glycerol 1-phosphate + H2O -> glycerol + phosphate
Source tissue: testis
pH optimum: 7-8
Storage: -20°C, stable indefinitely

Chen, L.; Roberts, M.F. Cloning and expression of the inositol monophosphatase gene from Methanococcus jannaschii and characterization of the enzyme (1998), Appl. Environ. Microbiol., 64, 2609-2615.
Organisms: Methanocaldococcus jannaschii
Substrates and products: 2'-AMP + H2O -> adenosine + phosphate; 4-nitrophenyl phosphate + H2O -> 4-nitrophenol + phosphate (high rate of hydrolysis); glucose 1-phosphate + H2O -> ? (high rate of hydrolysis); glycerol 2-phosphate + H2O -> glycerol + phosphate
Metals and ions: Li+ (at 100 mM the activity is slightly enhanced); Mg2+; Mn2+
Inhibitors (-): Ba2+; Ca2+; Co2+; Cu2+; Li+ (250 mM inhibits about 65%, 1000 mM about 90%); Ni2+; Zn2+
Specific activity: 9.3 µmol/min/mg
Subunits: dimer (2 * 28000, SDS-PAGE)
Molecular weight: 28000 Da (2 * 28000, SDS-PAGE); 55000 Da (gel filtration)
Thermal stability: 85 °C (for 30 min 95% of activity remains)
Storage: 4°C, no loss of activity for 1 month
Cloning: expression of the MJ109 gene in Escherichia coli

Parthasarathy, L.; Vadnal, R.E.; Ramesh, T.G.; Shyamaladevi, C.S.; Parhasarathy, R. myo-Inositol monophosphatase from rat testes: purification and properties (1993), Arch. Biochem. Biophys., 304, 94-101.
Organisms: Rattus norvegicus
Substrates and products: 2'-AMP + H2O -> adenosine + phosphate; 2'-CMP + H2O -> cytidine + phosphate; 2'-GMP + H2O -> guanosine + phosphate; 2'-UMP + H2O -> uridine + phosphate; glycerol 2-phosphate + H2O -> glycerol + phosphate; L-glycerol 1-phosphate + H2O -> glycerol + phosphate; L-myo-inositol 1-phosphate + H2O -> L-myo-inositol + phosphate; myo-inositol 1-phosphate + H2O -> myo-inositol + phosphate
Metals and ions: Mg2+
Inhibitors (-): Ca2+ (inhibits only at millimolar concentrations); Li+ (inhibits at millimolar concentrations); Mn2+ (inhibits only at millimolar concentrations)
KM: 0.12 mM for L-myo-Inositol 1-phosphate; 0.12 mM for D-inositol-1-phosphate; 0.17 mM for 2'-AMP
Source tissue: brain; heart; kidney; liver; testis
Subunits: dimer (2 * 29000, SDS-PAGE)
Molecular weight: 29000 Da (2 * 29000, SDS-PAGE); 58000 Da (gel filtration)
pH optimum: 7.8
Thermal stability: 60-70 °C (80-85% of activity retained after 1 h); 80 °C (major portion of activity retained after 15 min)

Parhasarathy, R.; Parhasarathy, L.; Ramesh, T.G.; Shyamaladevi, C.S.; Vadnal, R.E. The effects of lithium isotopes on the myo-inositol 1-phosphatase reaction in rat brain, liver, and testes (1992), Life Sci., 50, 1445-1450.
Organisms: Rattus norvegicus
Metals and ions: Mg2+
Inhibitors (-): Li+ (different Li-isotopes do not possess differential lethality effects in vivo)
Source tissue: brain; liver; testis
pH optimum: 7.8

Strasser, F.; Pelton, P.D.; Ganzhorn, A.J. Kinetic characterization of enzyme forms involved in metal ion activation and inhibition of myo-inositol monophosphatase (1995), Biochem. J., 307, 585-593.
Organisms: Bos taurus
Substrates and products: 2-phosphoglycerate + H2O -> ?; 4-nitrophenyl phosphate + H2O -> 4-nitrophenol + phosphate; D-alpha-galactose 1-phosphate + H2O -> ?; D-alpha-glucose 1-phosphate + H2O -> ?; D-beta glucose 1-phosphate + H2O -> ?; D-fructose 6-phosphate + H2O -> ?; D-glucose 6-phosphate + H2O -> ?; D-mannose 6-phosphate + H2O -> ?; D-ribose 5-phosphate + H2O -> ?; L-glycerol 1-phosphate + H2O -> glycerol + phosphate
Metals and ions: Co2+; Mg2+
Inhibitors (-): Ca2+; Co2+ (inhibits hydrolysis of inositol-1-phosphate at high concentrations); Li+; Mg2+ (inhibits hydrolysis of inositol-1-phosphate at high concentrations); phosphate
Source tissue: brain
Cloning: expression in Escherichia coli strain BL21(DE3)pLysS

McAllister, G.; Whiting, P.; Hammond, E.A.; Knowles, M.R.; Atack, J.R.; Bailey, F.J.; Maigetter, R.; Ragan, C.I. cDNA cloning of human and rat brain myo-inositol monophosphatase. Expression and characterization of the human recombinant enzyme (1992), Biochem. J., 284, 749-754.
Organisms: Bos taurus, Homo sapiens, Rattus norvegicus
Metals and ions: KCl (in its absence activation by Mg2+ occurres at 2fold lower concentrations) [Homo sapiens]; Mg2+ [Homo sapiens, Rattus norvegicus, Bos taurus]
Inhibitors (-): Li+ [Bos taurus, Homo sapiens, Rattus norvegicus]; phosphate [Bos taurus, Homo sapiens]
Source tissue: brain [Homo sapiens, Rattus norvegicus, Bos taurus]
Subunits: x * 30000, SDS-PAGE [Homo sapiens]
Molecular weight: 30000 Da (x * 30000, SDS-PAGE) [Homo sapiens]
Cloning: expression in Escherichia coli strain DH5alpha [Homo sapiens]
Purification: 5.4fold [Homo sapiens]

Chen, L.; Roberts, M.F. Characterization of a tetrameric inositol monophosphatase from the hyperthermophilic bacterium Thermotoga maritima (1999), Appl. Environ. Microbiol., 65, 4559-4567.
Organisms: Thermotoga maritima
Substrates and products: 2'-AMP + H2O -> adenosine + phosphate; 4-nitrophenyl phosphate + H2O -> 4-nitrophenol + phosphate; D-inositol 1-phosphate + H2O -> D-inositol + phosphate; DL-myo-inositol 1-phosphate + H2O -> DL-myo-inositol + phosphate; myo-inositol 2-phosphate + H2O -> myo-inositol + phosphate
Metals and ions: Co2+; Mg2+; Mn2+
Inhibitors (-): Li+ (50% inhibitory at 100 mM); Mg2+ (slight inhibition at 100 mM)
KM: 0.145 mM for DL-myo-inositol 1-phosphate; 0.148 mM for D-inositol 1-phosphate; 0.35 mM for inositol-2-phosphate
Specific activity: 442 µmol/min/mg
Subunits: tetramer (4 * 28000, SDS-PAGE)
Molecular weight: 11400 Da (sucrose density sedimentation); 28000 Da (4 * 28000, SDS-PAGE); 116000 Da (chromatography on bio-gel as well as gel electrophoresis); 119000 Da (gel filtration)
Thermal stability: 85 °C (for 30 min no loss of activity); 100 °C (for 10 min 20-25%, for 30 min 70% loss of activity)
Storage: 4°C, no loss of activity for 1 month
Cloning: overexpression in Escherichia coli

Vincendon, P.; Corti, E.; Guindani, A.; Brunati, C.; Sponga, F.; Stefanelli, S.; Denaro, M.; Pelton, P.; Ganzhorn, A.; Islam, K. An automated high volume assay to screen for inhibitors of myo-inositol monophosphatase from microbial fermentation broths (1996), J. Antibiot., 49, 710-712.
Organisms: Homo sapiens
Substrates and products: glycerol 2-phosphate + H2O -> glycerol + phosphate
Inhibitors (-): acetonitrile; Dimethylsulfoxide (5% inhibition); Li+ (1.25 mM is 50% inhibitory)
Specific activity: 15 µmol/min/mg

Stefanelli, S.; Sponga, F.; Ferrari, P.; Sottani, C.; Corti, E.; Brunati, C.; Islam, K. Inhibitors of myo-inositol monophosphatase, ATCC 20928 factors A and C. Isolation, physico-chemical characterization and biological properties (1996), J. Antibiot., 49, 611-616.
Organisms: 

Ganzhorn, A.J.; Vincendon, P.; Pelton, J.T. Structural characterization of myo-inositol monophosphatase from bovine brain by secondary structure prediction, fluorescence, circular dichroism and Raman spectroscopy (1993), Biochim. Biophys. Acta, 1161, 303-310.
Organisms: Bos taurus
Source tissue: brain; cerebrospinal fluid
Thermal stability: 87 °C
Purification: 2800fold

Atack, J.R.; Rapoport, S.I.; Varley, C.L.; Characterization of inositol monophosphatase in human cerebrospinal fluid (1993), Brain Res., 613, 305-308.
Organisms: Homo sapiens
Substrates and products: DL-myo-inositol 1-phosphate + H2O -> DL-myo-inositol + phosphate
Metals and ions: Mg2+
Inhibitors (-): 1-(4-hydroxyphenyloxy)ethane-1,1-bisphosphonic acid (L-690,330); Li+
KM: 0.12 mM for DL-myo-inositol 1-phosphate; 0.46 mM for DL-myo-inositol 1-phosphate (measured in human serum)
Source tissue: brain; serum
Subunits: western blot analysis

Kwon, H.Y.; Lim, B.H.; Park, H.S.; Lee, Y.L.; Lee, E.H.; Choi, S.Y.; Park, H.J. Rat duodenal mucosa inositol monophosphatase; novel enzyme of which properties are distinct from brain enzyme (1998), J. Biochem. Mol. Biol., 31, 274-280.
Organisms: Rattus norvegicus
Substrates and products: 3'-AMP + H2O -> adenosine + phosphate; 4-nitrophenyl phosphate + H2O -> 4-nitrophenol + phosphate; DL-myo-inositol 1-phosphate + H2O -> DL-myo-inositol + phosphate; glycerol 2-phosphate + H2O -> glycerol + phosphate
Metals and ions: Mg2+ (duodenal IMPase is less dependent on Mg2+ than the brain one)
Inhibitors (-): Li+ (at 100 mM 72% inhibition of the brain enzyme but only 27% of the duodenal enzyme)
KM: 0.09 mM for DL-myo-inositol 1-phosphate (brain IMPase); 0.15 mM for DL-myo-inositol 1-phosphate (duodenal IMPase); 0.2 mM for Glycerol 2-phosphate (duodenal IMPase); 0.34 mM for Glycerol 2-phosphate (brain IMPase)
Source tissue: brain; duodenal mucosa; ileal mucosa; kidney; lung; pancreas; stomach
Subunits: dimer (2 * 24000, SDS-PAGE)
Molecular weight: 24000 Da (2 * 24000, SDS-PAGE); 48000 Da (gel filtration)
Thermal stability: 75 °C (for 10 min, the duodenal enzyme retains only 27% of activity, the brain enzyme 67%)
Purification: 223fold

Kwon, H.Y.; Shin, H.C.; Lee, Y.L.; Park, H.J.; Cho, S.W.; Choi, S.Y. Purification and properties of myo-inositol monophosphate phosphatase from porcine brain (1993), Mol. Cells, 3, 95-99.
Organisms: Sus scrofa
Substrates and products: 2-phosphoglycerol + H2O -> glycerol + phosphate; DL-myo-inositol 1-phosphate + H2O -> DL-myo-inositol + phosphate
Metals and ions: Mg2+
Inhibitors (-): Ca2+; Cu2+; Fe2+; Li+; Mn2+; Zn2+
KM: 0.57 mM for DL-myo-inositol 1-phosphate; 4.17 mM for Glycerol 2-phosphate
Source tissue: brain
Subunits: x * 43000, SDS-PAGE
Molecular weight: 43000 Da (x * 43000, SDS-PAGE); 67000 Da (gel filtration and gel eletrophoresis)
pH optimum: 7.4
Purification: 412fold

Vadnal, R.E.; Parthasarathy, R.; Parthasarathy, L.; Ramesh, T.G.; Shyamaladevi, C.S. The identification of a membrane-bound myo-inositol 1-phosphatase in rat brain, liver, and testes (1992), Biochem. Int., 26, 935-941.
Organisms: Rattus norvegicus
Inhibitors (-): Li+
Localisation: cytoplasm; cytosol; membrane
Source tissue: brain; liver; testis
Subunits: x * 29000, SDS-PAGE and western blot analysis
Molecular weight: 29000 Da (x * 29000, SDS-PAGE and western blot analysis); 59000 Da (gel filtration)
Purification: 2563.30 fold

Parthasarathy, L.; Vadnal, R.E.; Parthasarathy, R.; Shyamaldevi, C.S. Minireview. Biochemical and molecular properties of lithium-sensitive myo-inositol monophosphatase (1994), Life Sci., 54, 1127-1142.
Organisms: Bos taurus, Homo sapiens, Lilium longiflorum, Rattus norvegicus
Inhibitors (-): Li+ [Bos taurus, Homo sapiens, Lilium longiflorum, Rattus norvegicus]
Localisation: cytoplasm [Rattus norvegicus, Bos taurus]; cytosol [Rattus norvegicus]; membrane [Rattus norvegicus]
Subunits: dimer [Rattus norvegicus, Bos taurus, Lilium longiflorum]
Molecular weight: 59000 Da (gel filtration) [Rattus norvegicus, Bos taurus]
pH optimum: 7.4-8 [Rattus norvegicus]; 8 [Rattus norvegicus, Lilium longiflorum]; 8.5 [Homo sapiens, Lilium longiflorum]

Wang, X.L.; Akhtar, R.A.; Abdel-Latif, A.A. Studies on the properties of myo-inositol-1,4,5-trisphosphate 5-phosphatase and myo-inositol monophosphatase in bovine iris sphincter smooth muscle: effects of okadaic acid and protein phosphorylation (1994), Biochim. Biophys. Acta, 1222, 27-36.
Organisms: Bos taurus
Substrates and products: DL-myo-inositol 1-phosphate + H2O -> DL-myo-inositol + phosphate
Metals and ions: Mg2+
Inhibitors (-): ATP; Ca2+; Disulfiram; Li+
KM: 0.89 mM for DL-myo-inositol 1-phosphate
Source tissue: iris sphincter muscle
pH optimum: 7

Janczarek, M.; Skorupska, A. The Rhizobium leguminosarum bv. trifolii pssB gene product is an inositol monophosphatase that influences exopolysaccharide synthesis (2001), Arch. Microbiol., 175, 143-151.
Organisms: Rhizobium leguminosarum
Protein: bv. trifolii
Natural substrates and products: myo-inositol 1-phosphate + H2O -> myo-inositol + phosphate (reguglation of exopolysaccharide synthesis suggested)
Substrates and products: 2'-AMP + H2O -> adenosine + phosphate (18% of the rate with inositol 1-phosphate); glycerol 2-phosphate + H2O -> glycerol + phosphate (64% of the rate with inositol 1-phosphate); traces of activity with glucose 1-phosphate and 4-nitrophenylphosphate, no activity with glucose 6-phosphate and 5'-AMP; myo-inositol 1-phosphate + H2O -> myo-inositol + phosphate; myo-inositol 4-phosphate + H2O -> myo-inositol + phosphate
Metals and ions: Ca2+ (no activity at 3 mM); Co2+ (partial activation of enzyme, 16.8% of the activity observed with Mg2+); Mg2+ (required, highest activity with 3 mM Mg2+, inhibitory at high concentrations, 50% inhibition at 100 mM); Mn2+ (partial activation of enzyme, 22.7% of the activity observed with Mg2+); Zn2+ (partial activation of enzyme, 8.2% of the activity observed with Mg2+)
Inhibitors (-): Li+
Ki: 4.35 mM for Li+ (pH 7.8, 30°C)
KM: 0.23 mM for myo-inositol 1-phosphate (pH 7.8, 30°C)
Molecular weight: 30350 Da (calculated mass of the Escherichia coli expressed protein)
pH optimum: 7.8
Cloning: expressed in Escherichia coli M15
Purification: recombinant protein from Escherichia coli using His-tag

Navarro-Avino, J.P.; Belles, J.M.; Serrano, R. Yeast inositol mono- and trisphosphate levels are modulated by inositol monophosphatase activity and nutrients (2003), Biochem. Biophys. Res. Commun., 302, 41-45.
Organisms: Saccharomyces cerevisiae
Protein: stains RS16, RS347, RS1238 and YML89
Natural substrates and products: myo-inositol 1-phosphate + H2O -> myo-inositol + phosphate (feed-back inhibition of inositol 1,4,5-triphosphate phosphate production by inositol monophosphates, involved in cell response to ammonium)
Substrates and products: myo-inositol 1-phosphate + H2O -> myo-inositol + phosphate
Inhibitors (-): Li+; Na+

Nigou, J.; Besra, G.S. Characterization and regulation of inositol monophosphatase activity in Mycobacterium smegmatis (2002), Biochem. J., 361, 385-390.
Organisms: Mycolicibacterium smegmatis, Mycolicibacterium smegmatis mc(2)155
Natural substrates and products: myo-inositol 1-phosphate + H2O -> myo-inositol + phosphate (key metabolic step, de novo synthesis of myo-inositol, phosphatidylinositol is essential of growth) [Mycolicibacterium smegmatis, Mycolicibacterium smegmatis mc(2)155]
Substrates and products: myo-inositol 1-phosphate + H2O -> myo-inositol + phosphate [Mycolicibacterium smegmatis, Mycolicibacterium smegmatis mc(2)155]
Metals and ions: Mg2+ (required, highest activity at 6 mM Mg2+, inhibitory at higher concentrations) [Mycolicibacterium smegmatis]; Zn2+ (no effect between 0.01-10 mM) [Mycolicibacterium smegmatis]
Inhibitors (-): Li+ (50% inhibition at 0.8 mM, also able to inhibit cell growth) [Mycolicibacterium smegmatis]; myo-inositol (product inhibition, competitive) [Mycolicibacterium smegmatis]; Na+ (50% inhibition at 70 mM) [Mycolicibacterium smegmatis]; phosphate (product inhibition, competitive) [Mycolicibacterium smegmatis]
Ki: 2.7 mM for phosphate (pH 7.5, 37°C) [Mycolicibacterium smegmatis]; 39 mM for myo-inositol (pH 7.5, 37°C) [Mycolicibacterium smegmatis]
KM: 3.2 mM for Mg2+ (pH 7.5, 37°C) [Mycolicibacterium smegmatis]; 66 mM for myo-inositol 1-phosphate (pH 7.5, 37°C) [Mycolicibacterium smegmatis]
Specific activity: when grown on glycerol highest activity at the end of exponential growth phase, when grown on glucose highest activity in the middle of exponential growth phase [Mycolicibacterium smegmatis]
pH optimum: 7.5 [Mycolicibacterium smegmatis]
pH range: 6-10 [Mycolicibacterium smegmatis]